An enzyme

## Reaction
L-arginine + 2-oxoglutarate + O2 = (3S)-3-hydroxy-L-arginine + succinate + CO2

## Reactions in KEGG
L-Arginine + 2-Oxoglutarate + Oxygen <=> beta-Hydroxyarginine + Succinate + CO2 (R09363)

## Substrates
L-arginine; 2-oxoglutarate; O2

## Products
(3S)-3-hydroxy-L-arginine; succinate; CO2

The enzyme described above: L-arginine hydroxylase
EC 1.14.11.41
Class: Oxidoreductases > Acting on paired donors, with incorporation or reduction of molecular oxygen > With 2-oxoglutarate as one donor, and incorporation of one atom of oxygen into each donor
Systematic name: L-arginine,2-oxoglutarate:oxygen oxidoreductase (3-hydroxylating)
Also called: VioC (ambiguous); L-arginine,2-oxoglutarate:O2 oxidoreductase (3-hydroxylating)

## Comment
Fe2+-dependent enzyme. The enzyme is involved in the biosynthesis of the cyclic pentapeptide antibiotic viomycin. It differs from EC 1.14.20.7, 2-oxoglutarate/L-arginine monooxygenase/decarboxylase (succinate-forming), because it does not form guanidine and (S)-1-pyrroline-5-carboxylate from 3-hydroxy-L-arginine.

## Orthologs
L-arginine hydroxylase (vioC, K20612)

## History
EC 1.14.11.41 created 2013

## References
Ju J et al. Conversion of (2S)-arginine to (2S,3R)-capreomycidine by VioC and VioD from the viomycin biosynthetic pathway of Streptomyces sp. strain ATCC11861. Chembiochem 5:1281-5 (2004) PMID:15368582
Helmetag V et al. Structural basis for the erythro-stereospecificity of the L-arginine oxygenase VioC in viomycin biosynthesis. FEBS J 276:3669-82 (2009) PMID:19490124
